photorespiration II (MetaCyc pathway; reactions matched in BKMS-react)

1. D-glycerate + NAD+ = hydroxypyruvate + NADH + H+
   enzyme: hydroxyphenylpyruvate reductase (EC 1.1.1.237) [Escherichia coli K-12 hcxB]; glyoxylate reductase (EC 1.1.1.26) [Saccharomyces cerevisiae S288C GOR1]; L-lactate dehydrogenase (EC 1.1.1.27) [Homo sapiens LDHAL6A, LDHAL6B, LDHA, LDHB, LDHC; Mus musculus Ldha, Ldhb, Ldhc; Bacillus subtilis subsp. subtilis str. 168 ldh]; D-lactate dehydrogenase (EC 1.1.1.28) [Escherichia coli K-12 ldhA]; glycerate dehydrogenase (EC 1.1.1.29) [Arabidopsis thaliana HPR]; L-serine 3-dehydrogenase (NAD+) (EC 1.1.1.387); 2-hydroxy-3-oxopropionate reductase (EC 1.1.1.60) [Escherichia coli K-12 garR, glxR]; glyoxylate reductase (NADP+) (EC 1.1.1.79) [Homo sapiens GRHPR; Mus musculus Grhpr; Saccharomyces cerevisiae S288C GOR1; Escherichia coli K-12 ghrA, ghrB; Arabidopsis thaliana GLYR1, GLYR2, HPR2, HPR3]; hydroxypyruvate reductase (EC 1.1.1.81) [Homo sapiens GRHPR; Mus musculus Grhpr; Saccharomyces cerevisiae S288C GOR1; Escherichia coli K-12 ghrA, ghrB; Arabidopsis thaliana HPR2, HPR3]; oxaloglycolate reductase (decarboxylating) (EC 1.1.1.92)
   note: NADP+ (see R01392); natural substrates
   ids: KEGG R01388; MetaCyc GLYCERATE-DEHYDROGENASE-RXN,HYDROXYPYRUVATE-REDUCTASE-RXN_WOP; SABIO-RK 426,9902; BRENDA BR29292,BS188418_WOP
2. ATP + D-glycerate = ADP + 2-phospho-D-glycerate
   enzyme: glycerate 2-kinase (EC 2.7.1.165) [Escherichia coli K-12 garK]
   note: natural substrates
   ids: KEGG R08572; MetaCyc GKI-RXN; SABIO-RK 11393; BRENDA BR48991
3. glycine + 2-oxoglutarate = glyoxylate + L-glutamate
   enzyme: alanine transaminase (EC 2.6.1.2) [Homo sapiens GPT, GPT2; Mus musculus Gpt, Gpt2; Saccharomyces cerevisiae S288C ALT1; Escherichia coli K-12 alaA, alaC; Arabidopsis thaliana ALAAT1, ALAAT2, GGAT1, GGAT2]; glycine transaminase (EC 2.6.1.4) [Homo sapiens AADAT; Mus musculus Aadat; Arabidopsis thaliana GGAT1, GGAT2]; branched-chain-amino-acid transaminase (EC 2.6.1.42) [Homo sapiens BCAT1, BCAT2; Mus musculus Bcat1, Bcat2; Saccharomyces cerevisiae S288C BAT1, BAT2; Escherichia coli K-12 ilvE; Arabidopsis thaliana BCAT1, BCAT2, BCAT3, BCAT5, BCAT6; Bacillus subtilis subsp. subtilis str. 168 ilvE, ilvK]; alanine-glyoxylate transaminase (EC 2.6.1.44) [Homo sapiens AGXT, AGXT2; Mus musculus Agxt, Agxt2; Saccharomyces cerevisiae S288C AGX1; Arabidopsis thaliana AGT2, AGT3, At3g08860, GGAT1, GGAT2, AGT1]; 5-aminovalerate transaminase (EC 2.6.1.48) [Escherichia coli K-12 gabT]; aromatic-amino-acid-glyoxylate transaminase (EC 2.6.1.60); kynurenine-oxoglutarate transaminase (EC 2.6.1.7) [Homo sapiens AADAT, GOT2, KYAT1, KYAT3; Mus musculus Aadat, Got2, Kyat1, Kyat3; Saccharomyces cerevisiae S288C ARO9, BNA3]
   note: natural substrates
   ids: KEGG R00372; MetaCyc GLYCINE-AMINOTRANSFERASE-RXN; SABIO-RK 839; BRENDA BR47690
4. D-Ribulose 1,5-bisphosphate + O2 = D-3-Phosphoglycerate + 2-phosphoglycolate
   enzyme: ribulose-bisphosphate carboxylase (EC 4.1.1.39) [Arabidopsis thaliana rbcL];  (EC 1.13.11)
   note: ribulose-bisphosphate carboxylase (see R00024) also utilizes O2 instead of CO2; natural substrates
   ids: KEGG R03140; MetaCyc RXN-961; SABIO-RK 8708; BRENDA BS1442
5. electron-transfer quinone + glycolate = electron-transfer quinol + glyoxylate
   enzyme: glycolate dehydrogenase (EC 1.1.99.14) [Escherichia coli K-12 glcD, glcE, glcF; Bacillus subtilis subsp. subtilis str. 168 glcD, glcF]
   note: natural substrates
   ids: MetaCyc RXN0-7229
6. 2-phospho-D-glycerate = 3-phospho-D-glycerate
   enzyme: phosphoglycerate mutase (2,3-diphosphoglycerate-dependent) (EC 5.4.2.11) [Homo sapiens PGAM1, PGAM2, PGAM4, BPGM; Mus musculus Pgam1, Pgam2, Bpgm; Saccharomyces cerevisiae S288C GPM1, GPM2, GPM3; Escherichia coli K-12 gpmA; Arabidopsis thaliana gpmA1, gpmA2]; phosphoglycerate mutase (2,3-diphosphoglycerate-independent) (EC 5.4.2.12) [Escherichia coli K-12 gpmI; Arabidopsis thaliana PGM1, PGM2; Bacillus subtilis subsp. subtilis str. 168 gpmI]
   note: natural substrates
   ids: KEGG R01518; MetaCyc 3PGAREARR-RXN,RXN-15513; SABIO-RK 7641; BRENDA BR17
7. L-serine + glyoxylate = 3-hydroxypyruvate + glycine
   enzyme: glutamine-pyruvate transaminase (EC 2.6.1.15); glycine-oxaloacetate transaminase (EC 2.6.1.35); glycine transaminase (EC 2.6.1.4) [Homo sapiens AADAT; Mus musculus Aadat; Arabidopsis thaliana GGAT1, GGAT2]; alanine-glyoxylate transaminase (EC 2.6.1.44) [Homo sapiens AGXT, AGXT2; Mus musculus Agxt, Agxt2; Saccharomyces cerevisiae S288C AGX1; Arabidopsis thaliana AGT2, AGT3, At3g08860, GGAT1, GGAT2, AGT1]; serine-glyoxylate transaminase (EC 2.6.1.45) [Arabidopsis thaliana AGT1]; serine-pyruvate transaminase (EC 2.6.1.51) [Homo sapiens AGXT; Mus musculus Agxt; Arabidopsis thaliana AGT1]; aromatic-amino-acid-glyoxylate transaminase (EC 2.6.1.60)
   note: natural substrates
   ids: KEGG R00588; MetaCyc SERINE--GLYOXYLATE-AMINOTRANSFERASE-RXN,SERINE-GLYOXYLATE-AMINOTRANSFERASE-RXN; SABIO-RK 987; BRENDA BR47394
8. 2-Phosphoglycolate + H2O = glycolate + phosphate
   enzyme: phosphoglycolate phosphatase (EC 3.1.3.18) [Homo sapiens PGP; Mus musculus Pgp; Saccharomyces cerevisiae S288C PHO13; Escherichia coli K-12 gph; Arabidopsis thaliana PGLP1A, PGLP1B, PGLP2]; acid phosphatase (EC 3.1.3.2) [Homo sapiens ACP7, ACP5, ACP1, ACP2, ACP3; Mus musculus Acp7, Acp5, Acp1, Acp2, Acp3; Saccharomyces cerevisiae S288C PHO3, PHO5, PHO11, PHO12, DIA3, LTP1; Escherichia coli K-12 aphA; Arabidopsis thaliana PAP10, PAP11, PAP12, PAP13, PAP15, PAP17, PAP18, PAP19, PAP20, PAP21, PAP22, PAP23]; N-acylneuraminate-9-phosphatase (EC 3.1.3.29) [Homo sapiens NANP; Mus musculus Nanp]; 2-phosphosulfolactate phosphatase (EC 3.1.3.71) [Bacillus subtilis subsp. subtilis str. 168 comB]; Bisphosphoglycerate mutase (EC 5.4.2.4) [Homo sapiens PGAM1, PGAM2, PGAM4, BPGM; Mus musculus Pgam1, Pgam2, Bpgm]
   note: natural substrates
   ids: KEGG R01334; MetaCyc GPH-RXN; SABIO-RK 433; BRENDA BR6356
9. 5,10-methylenetetrahydrofolate + glycine + H2O = tetrahydrofolate + L-serine
   enzyme: glycine hydroxymethyltransferase (EC 2.1.2.1) [Homo sapiens SHMT1, SHMT2; Mus musculus Shmt1, Shmt2; Saccharomyces cerevisiae S288C SHM2, SHM1; Escherichia coli K-12 glyA; Arabidopsis thaliana SHM4, SHM5, SHM6, SHM7, SHM1, SHM2, SHM3; Bacillus subtilis subsp. subtilis str. 168 glyA]
   note: natural substrates
   ids: KEGG R00945; MetaCyc GLYOHMETRANS-RXN; SABIO-RK 95; BRENDA BR40573
10. glycine + tetrahydrofolate + NAD+ = 5,10-methylenetetrahydrofolate + NH3 + CO2 + NADH
   enzyme: aminomethyltransferase (EC 2.1.2.10) [Homo sapiens AMT; Mus musculus Amt; Saccharomyces cerevisiae S288C GCV1; Escherichia coli K-12 gcvT; Arabidopsis thaliana GDCST; Bacillus subtilis subsp. subtilis str. 168 gcvT]; glycine cleavage system (EC 1.4.1.27); glycine dehydrogenase (aminomethyl-transferring) (EC 1.4.4.2) [Homo sapiens GLDC; Mus musculus Gldc; Saccharomyces cerevisiae S288C GCV2; Escherichia coli K-12 gcvP; Arabidopsis thaliana GLDP1, GLDP2; Bacillus subtilis subsp. subtilis str. 168 gcvPA, gcvPB]
   note: multienzyme system   multi-step reaction (see R03425+R04125+R03815); Degradation of glycine to ammonia, CO2 and a C1 unit.; natural substrates, multi-step reaction
   ids: KEGG R01221; MetaCyc GCVMULTI-RXN; SABIO-RK 1451; BRENDA BR53167
Gene names in square brackets are Swiss-Prot proteins with that EC number.